A pathway curated in 3 organisms.

Members:
- Uronate dehydrogenase (EC 1.1.1.203), 3 proteins: beta-D-galacturonate + NAD(+) = D-galactaro-1,5-lactone + NADH + H(+); beta-D-glucuronate + NAD(+) = D-glucaro-1,5-lactone + NADH + H(+)
- D-galactarolactone isomerase (EC 5.4.1.4), 1 protein: D-galactaro-1,5-lactone = D-galactaro-1,4-lactone
- D-galactarolactone cycloisomerase (EC 5.5.1.27), 1 protein: D-glucaro-1,4-lactone = 5-dehydro-4-deoxy-D-glucarate + H(+); D-galactaro-1,4-lactone = 5-dehydro-4-deoxy-D-glucarate + H(+)

Pathway: D-galacturonate degradation via prokaryotic oxidative pathway (carbohydrate acid metabolism).
